Organism: Homo sapiens

Ligands in cell-cell communication lists:
1. APOE (Apolipoprotein E): listed by CellTalkDB, EMBRACE (via LIANA), LIANA consensus, LRdb, OmniPath ligrecextra, Ramilowski 2015, iTALK; putative; PMID 32196115
2. SLURP2 (Secreted Ly-6/uPAR domain-containing protein 2): listed by CellChatDB (via LIANA), CellChatDB v2, Cellinker (via LIANA), ConnectomeDB2025, LIANA consensus, NicheNet v2, OmniPath ligrecextra; SLURP signalling; secreted signaling; KEGG: hsa04080; PMID 27485575
3. SLURP1 (Secreted Ly-6/uPAR-related protein 1): listed by CellChatDB (via LIANA), CellChatDB v2, Cellinker (via LIANA), LIANA consensus, NicheNet v2, OmniPath ligrecextra; SLURP signalling; secreted signaling; KEGG: hsa04080; PMID 29192197
4. Acetylcholine: listed by MEBOCOST, MetaLinksDB; metabolite receptor; metabolite activation; score 993; PMID 15902904
5. Ach (made or released through CHAT+SLC18A3): listed by NeuronChatDB; Neurotransmitter
6. Imidacloprid: listed by MetaLinksDB; metabolite activation; score 962

Receptor: CHRNA4
Protein name: Neuronal acetylcholine receptor subunit alpha-4